Reaction: 1,4-Dithiothreitol + L-Methionine S-oxide <-> H2O + L-Methionine + Oxidized dithiothreitol (SABIO-RK)

Drosophila melanogaster: peptide-methionine (S)-S-oxide reductase (EC 1.8.4.11), MsrA (P08761). Source: Drosophila methionine sulfoxide reductase A (MSRA) lacks methionine oxidase activity (PMID 30529269).
  - L-Methionine S-oxide + 1,4-Dithiothreitol => Oxidized dithiothreitol + L-Methionine + H2O; rate law Michaelis-Menten; recombinant; 25 °C; Km(L-Methionine S-oxide) 0.0036 M, concentration(L-Methionine S-oxide) 0.00025 to 0.01 M, Vmax 2.5e-06 mol s^-1 g^-1, concentration(1,4-Dithiothreitol) 0.01 M, concentration(unknown compound) 2.8e-06 M